# Umbelliferone
KEGG compound C09315
Also called: 7-Hydroxycoumarin

Properties
Formula: C9H6O3
Exact mass: 162.0317
Mol weight: 162.14

Reactions
Umbelliferone + Dimethylallyl diphosphate <=> Demethylsuberosin + Diphosphate (R08996, EC 2.5.1.139)
Umbelliferone + Dimethylallyl diphosphate <=> Osthenol + Diphosphate (R09000, EC 2.5.1.139)
Umbelliferone <=> Esculetin (R09016)
Geranyl diphosphate + Umbelliferone <=> Diphosphate + 8-Geranylumbelliferone (R11602, EC 2.5.1.138)
2,4-Dihydroxycinnamoyl-CoA <=> Umbelliferone + CoA (R12310)

Pathways
Biosynthesis of various plant secondary metabolites (map00999)
Biosynthesis of phenylpropanoids (map01061)
Biosynthesis of secondary metabolites (map01110)

Classification
Phytochemical compounds > Phenylpropanoids > Coumarins > Coumarins
Secondary metabolites in pathway maps [br08011.html] > Biosynthetic pathways and modules of secondary metabolites

Cross-references
CAS: 93-35-6
PubChem: 11506
KNApSAcK: C00002503
PDB-CCD: 07L[PDBj]
NIKKAJI: J4.673F
